Transcription factor: Erf (Ets2 repressor factor)
Species: Mus musculus
Database: TRRUST v2
Content: regulatory links found by sentence-based text mining and checked by hand

Repressed targets (1):
- Utrn (utrophin): PMID 17507653
